Protoheme biosynthesis in Staphylococcus haemolyticus (strain JCSC1435)

Class: Porphyrin-containing compound metabolism

Member: Coproheme decarboxylase, gene chdC (SH2405), UniProt Q4L3R3, EC 1.3.98.5
  Fe-coproporphyrin III + 2 H2O2 + 2 H(+) => heme b + 2 CO2 + 4 H2O [RHEA:56516]
  Fe-coproporphyrin III + H2O2 + H(+) => harderoheme III + CO2 + 2 H2O [RHEA:57940]
  harderoheme III + H2O2 + H(+) => heme b + CO2 + 2 H2O [RHEA:57944]
  Cofactors: Fe-coproporphyrin III
  Evidence for the pathway: by sequence model
